Organism: Mus musculus

Receptors in cell-cell communication lists:
Cd47 (Leukocyte surface antigen CD47): listed by CellChatDB v2; SIRP signalling; cell-cell contact; PMID 15294972

Ligand: Sirpb1c